Organism: Homo sapiens

Regulation collected from pathway and interaction resources:
NFYA+NFYB+NFYC complex activates [this gene product] [SPIKE; PMID 12791656]
RARA (Retinoic acid receptor alpha) acts on [this gene product] [SPIKE; PMID 16081280]
USF1 (Upstream stimulatory factor 1) induces transcription of [this gene product] [DoRothEA-A, ExTRI, HTRI, HTRIdb, RegNetwork, TRED, TRRUST, DoRothEA confidence A; PMID 11085749, 12791656, 23754954]
USF2 (Upstream stimulatory factor 2) induces transcription of [this gene product] [DoRothEA-A, ExTRI, HTRI, HTRIdb, RegNetwork, TRED, TRRUST, DoRothEA confidence A; PMID 11085749, 12791656]
CTNNB1 (Catenin beta-1) induces transcription of [this gene product] [TFactS; PMID 12717450]
MITF (Microphthalmia-associated transcription factor) induces transcription of [this gene product] [DoRothEA-A, HTRI, HTRIdb, TRRUST, DoRothEA confidence A; PMID 11085749]
NFYA (Nuclear transcription factor Y subunit alpha) induces transcription of [this gene product] [TRRUST, DoRothEA confidence D; PMID 12791656]
YY1 (Transcriptional repressor protein YY1) induces transcription of [this gene product] [ExTRI, NTNU.Curated; PMID 12135926]
Transcription factors without a cited paper, each regulates transcription of [this gene product]: RARA [PAZAR, RegNetwork, TRED, DoRothEA confidence A]
hsa-miR-23a-3p targets the mRNA of [this gene product] [miRTarBase; PMID 23630040]

Intercellular roles and location: intracellular

Target: HOXB4
Identifier: P17483
Protein name: Homeobox protein Hox-B4